# delta like canonical Notch ligand 4

Ligands:
1. demcizumab (antibody, binding, selective; pKi 9.5; human)
2. tovecimig (antibody, binding, selective; human; PMID 38861293)